MNXR146592: L Tryptophanoxygen 2 3 oxidoreductase decyclizing

Reaction: N-formylkynurenine = O2 + L-tryptophan
Mass and charge balanced.
EC numbers: 1.13.11.11 (tryptophan 2,3-dioxygenase); 1.13.11.52 (indoleamine 2,3-dioxygenase)

The same reaction in each source database:
- BiGG TRPO2 (L Tryptophanoxygen 2 3 oxidoreductase decyclizing): L Formylkynurenine C11H12N2O4 = O2 O2 + L-Tryptophan
